ammodytin I(2)
organism not stated, Comparative Toxicogenomics Database, MeSH C073683

Effects on cell and tissue processes:
- ammodytin I(2) results in increased phospholipid catabolic process (PMID 23266427)
